Curated chemical-gene interactions, Comparative Toxicogenomics Database
Organism: Sus scrofa

The compound results in decreased activity of protein:
- TAC1 (PMID 11877319)

Compound: Apamin (MeSH D001030)
